Ligand: J-113397
Type: synthetic organic

Targets:
- NOP receptor [OPRL1] (antagonist, selective; pKi 8.7; human; PMID 10940356)
- NOP receptor [OPRL1] (antagonist, selective; pIC50 8.3; human; PMID 10602690)